# 1-Dodecanoyl-2-hexadecanoyl-3-octadecanoyl-sn-glycerol
KEGG compound C13869

Properties
* Formula: C49H94O6
* Exact mass: 778.705
* Mol weight: 779.2671

Classification
* Lipids > GL  Glycerolipids > GL03 Triradylglycerols > GL0301 Triacylglycerols

Cross-references
* PubChem: 854114
* 3DMET: B05658
* NIKKAJI: J2.787.061I
